MNXR95006: 4-hydroxybenzaldehyde transport via diffusion (extracellular to periplasm)

Reaction: 4-hydroxybenzaldehyde (MNXM577) [side 1] = 4-hydroxybenzaldehyde (MNXM577) [side 2]
Mass and charge balanced. Transport between compartments.

The same reaction in each source database:
- BiGG 4HBALDtex (4-hydroxybenzaldehyde transport via diffusion (extracellular to periplasm)): 4-Hydroxybenzaldehyde [periplasm] = 4-Hydroxybenzaldehyde [extracellular]
- BiGG EX_4hbald_e (4-Hydroxybenzaldehyde exchange): 4-Hydroxybenzaldehyde [model boundary] = 4-Hydroxybenzaldehyde [extracellular]
